A KEGG ortholog group

## Functional classification
KEGG Orthology (KO) > Not Included in Pathway or Brite > Unclassified: signaling and cellular processes > Signaling proteins

This ortholog is angiopoietin-related protein 5.
KEGG ortholog K25357
Symbol: ANGPTL5

## Genes in model organisms
Homo sapiens (human): ANGPTL5
Danio rerio (zebrafish): angptl5

## References
Zeng L et al. Identification of a novel human angiopoietin-like gene expressed mainly in heart. J Hum Genet 48:159-62 (2003) doi:10.1007/s100380300025
